Long-chain specific acyl-CoA dehydrogenase, mitochondrial (ACADL, UniProt P28330)

Organism: Homo sapiens
Cofactors: FAD
EC: 1.3.8.8
Copies in the complex: 4

Reactions catalysed:
Butyryl-CoA + electron-transfer flavoprotein <=> Crotonoyl-CoA + Reduced electron-transfer flavoprotein
Palmityl-CoA + electron-transfer flavoprotein => (2E)-Hexadecenoyl-CoA + Reduced electron-transfer flavoprotein
Tetradecanoyl-CoA  + electron-transfer flavoprotein => (2E)-Tetradecenoyl-CoA + Reduced electron-transfer flavoprotein
Lauroyl-CoA + electron-transfer flavoprotein => (2E)-Dodecenoyl-CoA + Reduced electron-transfer flavoprotein
Decanoyl-CoA + electron-transfer flavoprotein => (2E)-Decenoyl-CoA + Reduced electron-transfer flavoprotein
Octanoyl-CoA + electron-transfer flavoprotein => (2E)-Octenoyl-CoA + Reduced electron-transfer flavoprotein
Hexanoyl-CoA + electron-transfer flavoprotein => (2E)-Hexenoyl-CoA + Reduced electron-transfer flavoprotein
Stearoyl-CoA + electron-transfer flavoprotein => (2E)-Octadecenoyl-CoA + Reduced electron-transfer flavoprotein
Lauroyl-CoA + electron-transfer flavoprotein => (2E)-Tetradecenoyl-CoA + Reduced electron-transfer flavoprotein
Lauroyl-CoA + electron-transfer flavoprotein => (2E)-Decenoyl-CoA + Reduced electron-transfer flavoprotein

Reactions it takes part in:
 => Hydroxymethylglutaryl-CoA synthase, mitochondrial + NADP-dependent malic enzyme + Cholesterol 7-alpha-monooxygenase + 7-alpha-hydroxycholest-4-en-3-one 12-alpha-hydroxylase + Sterol 26-hydroxylase, mitochondrial + Lipoprotein lipase + Long-chain-fatty-acid--CoA ligase 1 + Peroxisomal bifunctional enzyme + Cytochrome P450 4A11 + Non-specific lipid-transfer protein + Peroxisomal acyl-coenzyme A oxidase 2 + Carnitine O-palmitoyltransferase 2, mitochondrial + Long-chain specific acyl-CoA dehydrogenase, mitochondrial + Medium-chain specific acyl-CoA dehydrogenase, mitochondrial